Endosulfan
Brachionus koreanus, Comparative Toxicogenomics Database, MeSH D004726

Effects on cell and tissue processes:
- [Endosulfan results in increased positive regulation of transporter activity] which results in increased ABC-type xenobiotic transporter activity, in Body Regions (PMID 29306793)
- Verapamil inhibits the reaction [[Endosulfan results in increased positive regulation of transporter activity] which results in increased ABC-type xenobiotic transporter activity], in Body Regions (PMID 29306793)
- verlukast inhibits the reaction [[Endosulfan results in increased positive regulation of transporter activity] which results in increased ABC-type xenobiotic transporter activity], in Body Regions (PMID 29306793)
- [Endosulfan co-treated with Verapamil] results in decreased multi-organism reproductive process (PMID 29306793)
- [Endosulfan co-treated with verlukast] results in decreased multi-organism reproductive process (PMID 29306793)
- Endosulfan results in increased positive regulation of transporter activity, in Body Regions (PMID 29306793)
- Verapamil inhibits the reaction [Endosulfan results in increased positive regulation of transporter activity], in Body Regions (PMID 29306793)
- verlukast inhibits the reaction [Endosulfan results in increased positive regulation of transporter activity], in Body Regions (PMID 29306793)
